aborycin biosynthetic gene cluster from Streptomyces sp. ZS0098 (MIBiG BGC0002015)

Organism: Streptomyces sp. ZS0098 (NCBI taxon 1904044)
Biosynthetic class: ribosomal, RiPP
Locus: NZ_MKCP01000039.1, positions 18549-30566
Annotation: completeness unknown, quality questionable.

Compounds
aborycin: C97H131N23O26S4, 2161.8518 Da; SMILES CCC(C)[C@H]1C(=O)NCC(=O)N[C@H](C(=O)N[C@H](C(=O)N[C@H](C(=O)NCC(=O)N[C@H]2CSSC[C@@H](C(=O)N[C@H](C(=O)NCC(=O)N1)CC(C)C)NC(=O)C[C@H]3C(=O)OC(=O)[C@@H](NC(=O)[C@@H](NC(=O)[C@H](CSSC[C@@H](C(=O)N[C@H](C(=O)N3)CC(=O)N)N)NC(=O)[C@@H](NC(=O)[C@@H](NC(=O)[C@@H](NC(=O)[C@@H](NC(=O)CNC2=O)CC4=CC=C(C=C4)O)C)C(C)C)C(C)C)CC5=CC=CC=C5)CC6=CNC7=CC=CC=C76)C)CC8=CC=CC=C8)CO; bioactivity: antibacterial; database ids pubchem:136150874

Genes, in cluster order
BIU87_RS24165 (WP_147474396.1; 233 aa, - strand): response regulator transcription factor. predicted role: regulatory
BIU87_RS24170 (WP_122215938.1; 379 aa, + strand): sensor histidine kinase. predicted role: regulatory
BIU87_RS24175 (WP_183153327.1; 300 aa, + strand): ATP-binding cassette domain-containing protein. predicted role: transport
BIU87_RS24180 (WP_102640375.1; 250 aa, + strand): ABC transporter permease
BIU87_RS24185 (WP_106963308.1; 42 aa, + strand): aborycin family tricyclic lasso peptide
BIU87_RS24190 (WP_122215940.1; 603 aa, + strand): lasso peptide isopeptide bond-forming cyclase. predicted role: biosynthetic; domains Asn_synthase
BIU87_RS24195 (WP_037640857.1; 87 aa, + strand): lasso peptide biosynthesis PqqD family chaperone. predicted role: biosynthetic, additional; domains Lasso_Fused_RRE, Stand_Alone_Lasso_RRE, PF05402
BIU87_RS24200 (WP_122215941.1; 141 aa, + strand): lasso peptide biosynthesis B2 protein. predicted role: biosynthetic; domains PF13471
BIU87_RS24205 (WP_122215942.1; 321 aa, + strand): ATP-binding cassette domain-containing protein. predicted role: transport
BIU87_RS24210 (WP_122215943.1; 289 aa, + strand): ABC transporter permease. predicted role: transport
BIU87_RS24215 (WP_122215944.1; 157 aa, + strand): DoxX family membrane protein
BIU87_RS24220 (WP_122215945.1; 241 aa, + strand): thioredoxin domain-containing protein
mslH (BIU87_RS24225, WP_122215946.1; 448 aa, + strand): lasso peptide C-terminal Trp epimerase
BIU87_RS24230 (WP_122215947.1; 225 aa, + strand): response regulator transcription factor. predicted role: regulatory

References: PMID 30795576